3-(3-pyridinyl)-1-(4-pyridinyl)-2-propen-1-one
Gallus gallus, Comparative Toxicogenomics Database, MeSH C527590

Effects on cell and tissue processes:
- 3-(3-pyridinyl)-1-(4-pyridinyl)-2-propen-1-one results in decreased fructose 2,6-bisphosphate metabolic process, in Granulocytes (PMID 35508807)
- 3-(3-pyridinyl)-1-(4-pyridinyl)-2-propen-1-one results in decreased fructose 6-phosphate metabolic process, in Granulocytes (PMID 35508807)
- 3-(3-pyridinyl)-1-(4-pyridinyl)-2-propen-1-one inhibits the reaction [cyclopiazonic acid results in increased neutrophic extracellular trap formation], in Granulocytes (PMID 35508807)
